Protein: Gapdh (glyceraldehyde-3-phosphate dehydrogenase)
Species: Mus musculus
Database: PhosphoSitePlus regulatory sites
Protein type: Carbohydrate Metabolism - glycolysis and gluconeogenesis; EC 1.2.1.12; Oxidoreductase
UniProt: P16858

Modified sites with a known effect (1):
- K217 acetylation: GAAKAVGkVIPELNG | domain Gp_dh_C | function: enzymatic activity, induced | note: induces glycolysis and memory T cell functions | PMID 27212436
